MNXR164201: reaction in the MetaNetX namespace

Reaction: FADH2 + 3 H(+) + O2 + bromide + O-[S-(5-bromopyrrole-2-carbonyl)pantetheine-4'-phosphoryl]serine residue = FAD + O-[S-(4,5-dibromopyrrole-2-carbonyl)pantetheine-4'-phosphoryl]serine residue + 2 H2O
Mass and charge balanced.

The same reaction in each source database:
- MetaCyc RXN-19095: a 5-bromo-1H-pyrrole-2-carbonyl-[Bmp1 prolyl-carrier protein] + bromide + dioxygen + FADH2 => a 4,5-dibromo-1H-pyrrole-2-carbonyl-[Bmp1 prolyl-carrier protein] + 2 H2O + FAD
